Organism: Mus musculus

Ligands in cell-cell communication lists:
- Slc10a4+Chat: listed by CellChatDB v2; Ach signalling; non-protein signaling; PMID 33674322, 25176177
- Slc18a3+Chat: listed by CellChatDB v2; Ach signalling; non-protein signaling; PMID 33674322
- Slc5a7+Chat: listed by CellChatDB v2; Ach signalling; non-protein signaling; PMID 33674322

Receptor: Chrna1+Chrnb1+Chrnd